SU 1498
organism not stated, Comparative Toxicogenomics Database, MeSH C483044

SU 1498 results in decreased activity of protein:
- KDR (PMID 15845615)
